Levocetirizine H1-Antihistamine Action
Source: PathBank, through Pathway Commons. Organism: Homo sapiens.
Pathway Commons derived these pairs by rule from the database's reactions. Any PMIDs belong to those reactions, and may not test the pair.

Binary relations derived from the pathway's reactions:
histamine affects HRH1 [PMID 2419744, 11238657, 12147327, 16354729, 18360087, 23333628].
1-phosphatidyl-1D-myo-inositol 4,5-bisphosphate is consumed under control of PLCB1 [PMID 11672421, 11752597, 15219998, 15343367, 17376402].
1-phosphatidyl-1D-myo-inositol 4,5-bisphosphate is used to produce 1D-myo-inositol 1,4,5-trisphosphate [PMID 7486687, 10579907, 11399424, 11672421, 11752597, 13678960 and 5 more]; 1,2-diacyl-sn-glycerol.
PLCB1 controls production of 1D-myo-inositol 1,4,5-trisphosphate [PMID 1319997, 1328213, 1708307, 2558572, 3144974, 7683662 and 35 more]; 1,2-diacyl-sn-glycerol [PMID 1333955, 1374290, 1376928, 1599430, 1644792, 1705565 and 20 more].
ITPR1 controls transport of the chemical calcium(2+) [PMID 1693919, 11413485, 12471263, 15545263, 16920709, 17429043 and 5 more].
Found in complexes with one another: GNAQ, GNB1, GNG2, HRH1 [PMID 7972043, 9238069, 10518015, 15004227, 15782186, 16099817 and 3 more].
GNAQ interacts with PLCB1 [PMID 11753430, 12193606, 16754659].
NFKB1 interacts with PRKCB.

Genes (8): GNAQ, GNB1, GNG2, HRH1, ITPR1, NFKB1, PLCB1, PRKCB
Small molecules (5): 1,2-diacyl-sn-glycerol; 1-phosphatidyl-1D-myo-inositol 4,5-bisphosphate; 1D-myo-inositol 1,4,5-trisphosphate; calcium(2+); histamine